Target: ceramide kinase
Class: enzyme
Family: Ceramide kinase
Genes: human CERK; mouse Cerk; rat Cerk

Ligands:
- NVP 231 (inhibitor, inhibition; pIC50 7.9; human; PMID 18612076)